Curated chemical-gene interactions, Comparative Toxicogenomics Database
Organism: Canis lupus familiaris

Effects on cell and tissue processes:
- the compound inhibits the reaction [[Adenosine Triphosphate affects cellular calcium ion homeostasis] which results in increased abundance of Calcium], in Madin Darby Canine Kidney Cells (PMID 25636639)
- the compound inhibits the reaction [bisphenol A affects regulation of cytosolic calcium ion concentration], in Madin Darby Canine Kidney Cells (PMID 21770746)

Compound: 1-(6-((3-methoxyestra-1,3,5(10)-trien-17-yl)amino)hexyl)-1H-pyrrole-2,5-dione (MeSH C060229)
